SUCLG2, succinate-CoA ligase, GDP-forming, beta subunit (Macaca mulatta)

Lipid-related gene in the LIPID MAPS Proteome Database (LMP014947). Gene ID 697454. UniProt F6Y3Q6.

Alternate names: succinyl-CoA ligase [GDP-forming] subunit beta, mitochondrial;
Map Location: chromosome:2
KEGG pathways: Carbon metabolism; Citrate cycle (TCA cycle); Citrate cycle (TCA cycle, Krebs cycle); Citrate cycle, second carbon oxidation, 2-oxoglutarate => oxaloacetate; Metabolic pathways; Propanoate metabolism
GO function: ATP binding (IEA); ligase activity (IEA)
Domains: ATP-citrate lyase/succinyl-CoA ligase; ATP-grasp fold, subdomain 1; ATP-grasp fold, subdomain 2; ATP-grasp fold, succinyl-CoA synthetase-type; Succinyl-CoA synthetase, beta subunit; Succinyl-CoA synthetase, beta subunit, conserved site; Succinyl-CoA synthetase-like